GPI-anchor transamidase complex
Organism: Schizosaccharomyces pombe 972h-
Complex Portal accession: CPX-10141

Transamidase enzyme complex that transfers the glycosylphosphatidylinositol (GPI) lipid to the newly made GPI protein in the endoplasmic reticulum, replacing the C-terminal GPI attachment signal peptide of a protein with the lipid. GPI is a complex glycolipid with a core structure, phosphoethanolamine-6-mannose-alpha1,2-mannose-alpha1,6-mannose-alpha1,4-glucosamine-alpha1,6-inositol-phospholipid that functions as a membrane anchor for many cell surface proteins.

Gene Ontology: endoplasmic reticulum membrane (GO:0005789); GPI-anchor transamidase activity (GO:0003923); attachment of GPI anchor to protein (GO:0016255); GPI-anchor transamidase complex (GO:0042765); fungal-type cell wall organization (GO:0031505)

Components:
SPAC1952.01 (GPI transamidase component GAB1 homolog, UniProt O13883)
gpi16 (GPI transamidase component PIG-T homolog, UniProt O94380)
gpi17 (GPI transamidase component PIG-S homolog, UniProt Q10351)
gaa1 (GPI transamidase component gaa1, UniProt Q9US48)
gpi8 (GPI-anchor transamidase, UniProt Q9USP5)

EC: 3
Evidence: biological system reconstruction evidence based on inference from background scientific knowledge used in manual assertion (ECO:0005547)
References: PMID 15003443